Automatic matches of the figure's words to Homo sapiens gene names (unchecked): ADO, IL1B, TLR4

Caption: Inflammasome activation and purinergic signaling in Chlamydia-infected cells. Chlamydia consists of two forms: elementary bodies (EB; small light brown circles) and reticulate bodies (RB, large dark brown circles). EBs are the dispersive form of the bacteria, capable of invading host-epithelial cells and establishing a new cellular compartment called an inclusion (white circle). It is here that EBs differentiate into RBs, the replicative and metabolically active form of the pathogen. After accumulating in number, RBs differentiate back into EBs, eventually leading to cell lysis and a new round of infection. Chlamydia infection activates the inflammasome, which in turn activates caspase-1 leading to cleavage of pro-IL-1β into its mature, active form. Infection also activates another inflammation pathway, purinergic signaling (see Ref. for more details). Figure kindly provided by Pettengill et al.
Paper: The inflammasome: Friend or foe in Chlamydia infection?. Emma Louise Walton. Biomed J. 2016 Oct;39(5):299-303. PMC6138501, F1
Pathway figure: Inflammasome activation and purinergic signaling in Chlamydia-infected cells
